ZNF418 (zinc finger protein 418)
Signalling relations curated in SPIKE. Organism: Homo sapiens.

Interacts with: PAK1 (Y2H) [PMID 20936779]